Tnfsf13
Organism: Mus musculus
Protein name: Tumor necrosis factor ligand superfamily member 13

Receptors in cell-cell communication lists:
- Tnfrsf13b (Tumor necrosis factor receptor superfamily member 13B): listed by Baccin 2020, Cain 2020, CellChatDB v2, CellTalkDB, ConnectomeDB2025, LIANA mouse consensus, NicheNet v1, Skelly 2018, Yuzwa 2016; APRIL signalling; secreted signaling; KEGG: mmu04060; inferred from the human pair; Cytokine; both ligand; curators' verdict: not expressed; PMID 16547002, 11104810, 10956646
- Tnfrsf17 (Tumor necrosis factor receptor superfamily member 17): listed by Baccin 2020, Cain 2020, CellChatDB v2, CellTalkDB, ConnectomeDB2025, LIANA mouse consensus, NicheNet v1, Skelly 2018, Yuzwa 2016; APRIL signalling; secreted signaling; KEGG: mmu04060; Cytokine; both ligand; curators' verdict: not expressed; PMID 10973284, 22961987, 14764606, 15846369, 30819903
- Tnfrsf1a (Tumor necrosis factor receptor superfamily member 1A): listed by Baccin 2020, Cain 2020, ConnectomeDB2025, Ding 2016, LIANA mouse consensus, NicheNet v1, Skelly 2018, Yuzwa 2016; inferred from the human pair; predicted; Cytokine; both ligand; curators' verdict: not expressed; PMID 10706119
- Tnfrsf14 (Tumor necrosis factor receptor superfamily member 14): listed by Baccin 2020, Cain 2020, Ding 2016, LIANA mouse consensus, NicheNet v1, Skelly 2018, Yuzwa 2016; predicted; Cytokine; both ligand; curators' verdict: not expressed; PMID 10706119
- Tnfrsf11b (Tumor necrosis factor receptor superfamily member 11B): listed by Baccin 2020, Cain 2020, LIANA mouse consensus, NicheNet v1, Skelly 2018, Yuzwa 2016; predicted; Cytokine; both ligand; curators' verdict: not expressed; PMID 10706119
- Fas (Tumor necrosis factor receptor superfamily member 6): listed by Baccin 2020, ConnectomeDB2025, LIANA mouse consensus, NicheNet v1, Skelly 2018; inferred from the human pair; predicted; Cytokine; both ligand; curators' verdict: not expressed; PMID 10706119
- Sdc2 (Syndecan-2): listed by Baccin 2020, Cain 2020, LIANA mouse consensus, NicheNet v1, Skelly 2018; predicted; Cytokine; both ligand; curators' verdict: not expressed; PMID 15846369
- Fasn (Fatty acid synthase): listed by Cain 2020, Ding 2016, Yuzwa 2016
- Sdc1 (Syndecan-1): listed by ConnectomeDB2025; inferred from the human pair; PMID 15846369